Organism: Clostridium sp. L2-50
Source: RegPrecise 3
Regulator type: RNA regulatory element
Size: 1 genes in 1 operons
Method: comparative genomics reconstruction; positions are relative to the first gene's start codon

Regulated operons:
Operon ileS
  Element: GAAAAGCGATGACAG... at -415 (score 69.8)
  ileS (CLOL250_01976): Isoleucyl-tRNA synthetase (EC 6.1.1.5)

Regulon: T-box(Ile) regulon
Biological process: Amino acid metabolism
Effector: Ile-tRNA
Regulator family: RF00230
Regulog: T-box(Ile) - Clostridiaceae
